A KEGG ortholog group

Functional classification:
  KEGG Orthology (KO) > Brite Hierarchies > Protein families: signaling and cellular processes > Transporters
  Transporters > ABC transporters, prokaryotic type > Metallic cation, iron-siderophore and vitamin B12 transporters > Heme transporter

Name of this ortholog: heme transport system cell surface heme-binding protein
KEGG ortholog K25119
Symbol: shp

Cross-references:
  TC: 3.A.1.14

References:
  Aranda R 4th et al. Bis-methionyl coordination in the crystal structure of the heme-binding domain of the streptococcal cell surface protein Shp. J Mol Biol 374:374-83 (2007) doi:10.1016/j.jmb.2007.08.058
